Caption: Involvement of PAR2 and Casp-14 in corneocyte formation. Decreases in calcium in the outer stratum granulosum after barrier disruption stimulate lamellar body secretion, while transiently inhibiting keratinocyte differentiation. The SP/PAR2, pH-dependent pathway signals terminal differentiation and inhibits lamellar body secretion. Moreover, an increase in Casp-14 activity is essential for accelerated cornification in response to barrier disruption and for the formation of normal corneocytes.
Paper: Acute Modulations in Permeability Barrier Function Regulate Epidermal Cornification . Marianne Demerjian, et al. Am J Pathol. 2008 Jan;172(1):86-97. PMC2189608, F10
Pathway figure: Involvement of PAR2 and Casp-14 in corneocyte formation
